Compound: 3-[(3aS,4S,5R,7aS)-5-Hydroxy-7a-methyl-1-oxooctahydro-1H-inden-4-yl]propanoyl-CoA
KEGG compound C23003
Also called: 5alpha-OH-HIP-CoA

## Reactions
- 3-[(3aS,4S,7aS)-7a-Methyl-1,5-dioxo-octahydro-1H-inden-4-yl]propanoyl-CoA <=> 3-[(3aS,4S,5R,7aS)-5-Hydroxy-7a-methyl-1-oxooctahydro-1H-inden-4-yl]propanoyl-CoA (R13475, EC 1.1.-.-)
- 3-[(3aS,4S,5R,7aS)-5-Hydroxy-7a-methyl-1-oxooctahydro-1H-inden-4-yl]propanoyl-CoA + Acceptor <=> (2E)-3-[(3aS,4S,5R,7aS)-5-Hydroxy-7a-methyl-1-oxooctahydro-1H-inden-4-yl]prop-2-enoyl-CoA + Reduced acceptor (R13476, EC 1.3.99.-)

## Pathways
- Steroid degradation (map00984)
- Microbial metabolism in diverse environments (map01120)
